Published model mus_musculus: Phenylpropanoid biosynthesis
Organism: an organism that the file does not name
4 reactions.
The model file names no subsystems; reactions are grouped by the subsystem or pathway that their identifiers have in BiGG, VMH, KEGG or MetaCyc, so a group may be only a fragment of its pathway.

- Coniferyl alcohol -> Guaiacyl lignin in the cytosol. Donor:hydrogen-peroxide oxidoreductase, no gene assigned.
- Sinapyl alcohol -> Syringyl lignin in the cytosol. Donor:hydrogen-peroxide oxidoreductase, no gene assigned.
- 4-Coumaryl alcohol -> p-Hydroxyphenyl lignin in the cytosol. Donor:hydrogen-peroxide oxidoreductase, no gene assigned.
- 5-Hydroxyconiferyl alcohol -> 5-Hydroxy-guaiacyl lignin in the cytosol. donor:hydrogen-peroxide oxidoreductase, no gene assigned.